Pathway figure: Different signaling pathways involved in resistance to EGFR tyrosine kinase inhibitors (TKIs) driven by Protein Kinase C delta (PKCD) and receptor tyrosine kinase recycling
Paper: Coregulation of pathways in lung cancer patients with EGFR mutation: therapeutic opportunities. Rafael Rosell, et al. Br J Cancer. 2021 Dec 7;125(12):1602-1611. PMC8351231, F1
Text mining of the figure suggests these Homo sapiens genes: EGFR, COPA, CDCP1, FER, PTPN14

Caption: a PKCδ is a common mediator involved in EGFR TKI resistance. EGFR TKIs, like gefitinib, does not inhibit EGFR pY1173 and induce the formation of inactive EGFR heterodimers. The sustained pY1173 by EGFR heterodimer promotes the activation of PLCγ2 and PKCδ and downstream oncogenic signalling pathways. EGFR interacts with other RTKs, which are implicated in PKCδ and downstream oncogenic signalling pathway activation. b Increased pY374-PKCδ levels (regulated by the opposing actions of FER and PTPN14) increase the amount of RTKs on the cell surface. EGFR epidermal growth factor receptor, TKI tyrosine kinase inhibitor, Y tyrosine, p phosphorylation, PLCγ2 phospholipase γ2, PKCδ protein kinase Cδ, SHP2 Src-homology 2 domain-containing phosphatase 2, FER feline sarcoma-related, RAB5 Ras-associated binding protein 5, RTK receptor tyrosine kinase, CDCP1 CUB domain-containing protein 1.
